Tyrosine kinase inhibitor
KEGG drug group DG01918

Class
Antineoplastic

Members
BCR-ABL inhibitor
DG00710  Imatinib
D08066  Imatinib (INN)
D01441  Imatinib mesylate (USAN); Imatinib mesilate (JAN)  <JP/US>
DG00714  Dasatinib
D03658  Dasatinib (JAN/INN)  <JP>
D06414  Dasatinib (USAN); Dasatinib hydrate (JAN)  <JP/US>
D12609  Dasatinib laurylsulfate (USAN)
DG00716  Nilotinib
D08953  Nilotinib (USAN/INN)  <US>
D06413  Nilotinib hydrochloride hydrate (JAN)  <JP/US>
D12444  Nilotinib hydrochloride dihydrate (JAN)  <JP/US>
D12854  Nilotinib laurylsulfate (USAN)
D13008  Nilotinib D-tartrate (USAN)  <US>
D13308  Nilotinib butanedisulfonate (USAN)
DG00718  Bosutinib
D03252  Bosutinib (USAN)  <US>
D09728  Bosutinib hydrate (JAN)  <JP/US>
DG00722  Ponatinib
D09950  Ponatinib (USAN/INN)
D09951  Ponatinib hydrochloride (JAN/USAN)  <JP/US>
DG03004  Asciminib
D11403  Asciminib (USAN/INN)
D11404  Asciminib hydrochloride (JAN/USAN)  <JP/US>
D11786  Vodobatinib (USAN)
Receptor tyrosine kinase inhibitor
DG03162  EGFR inhibitor
D01977  Gefitinib (JP19/USAN/INN)  <JP/US>
DG00711  Erlotinib
D07907  Erlotinib (INN)
D04023  Erlotinib hydrochloride (JAN/USAN)  <JP/US>
DG00717  Afatinib
D09724  Afatinib (USAN/INN)
D09733  Afatinib dimaleate (USAN); Afatinib maleate (JAN)  <JP/US>
D10766  Osimertinib mesylate (USAN); Osimertinib mesilate (JAN)  <JP/US>
D10858  Rociletinib (USAN/INN)
DG02916  Olmutinib
D10859  Olmutinib (USAN/INN)
D11115  Olmutinib hydrochloride (USAN)
DG01793  Dacomitinib
D09883  Dacomitinib (INN)
D10514  Dacomitinib (USAN); Dacomitinib hydrate (JAN)  <US>
D11251  Icotinib
DG03205  Lazertinib
D11980  Lazertinib (USAN/INN)
D12245  Lazertinib mesylate (USAN); Lazertinib mesilate hydrate (JAN)  <JP/US>
DG03209  Aumolertinib
D12258  Aumolertinib (USAN/INN)
D12259  Aumolertinib mesylate (USAN)
D13235  Mifanertinib (INN)
D03455  Cetuximab (USAN/INN); Cetuximab (genetical recombination) (JAN)  <JP/US>
D05350  Panitumumab (USAN/INN); Panitumumab (genetical recombination) (JAN)  <JP/US>
D10018  Necitumumab (USAN/INN); Necitumumab (genetical recombination) (JAN)  <JP>
D11894  Amivantamab (USAN/INN); Amivantamab (genetical recombination) (JAN)  <JP/US>
D13229  Amivantamab (genetical recombination) and vorhyaluronidase alfa (genetical recombination)  <JP/US>
D12457  Tuxobertinib (USAN/INN)
D12506  Sunvozertinib (USAN/INN)
D12730  Tigozertinib (USAN)
D12859  Pebezertinib (USAN)
D13062  Zipalertinib (JAN/USAN/INN)
DG03158  HER2 inhibitor
DG00715  Lapatinib
D08108  Lapatinib (INN)
D04024  Lapatinib ditosylate (USAN); Lapatinib tosilate hydrate (JAN)  <JP/US>
DG02303  Neratinib
D08950  Neratinib (USAN/INN)
D10898  Neratinib maleate  <US>
DG03240  Tucatinib
D11141  Tucatinib (USAN/INN)  <US>
D12442  Tucatinib ethanolate (JAN)  <JP>
D03257  Trastuzumab (USAN/INN); Trastuzumab (genetical recombination) (JAN); Trastuzumab (genetical recombination) [Trastuzumab biosimilar 1] (JAN); Trastuzumab (genetical recombination) [Trastuzumab biosimilar 2] (JAN); Trastuzumab (genetical recombination) [Trastuzumab biosimilar 3] (JAN)  <JP/US>
D11560  Trastuzumab and hyaluronidase  <US>
D05446  Pertuzumab (USAN/INN); Pertuzumab (genetical recombination) (JAN)  <JP/US>
D09980  Trastuzumab emtansine (USAN/INN); Trastuzumab emtansine (genetical recombination) (JAN)  <JP/US>
D11529  Trastuzumab deruxtecan (USAN/INN); Trastuzumab deruxtecan (genetical recombination) (JAN)  <JP/US>
D11375  Trastuzumab duocarmazine (USAN/INN)
D10446  Margetuximab (USAN/INN)  <US>
DG03196  Poziotinib
D12229  Poziotinib (USAN/INN)
D12230  Poziotinib hydrochloride (USAN)
D06610  Lapuleucel-T (USAN)
D10344  Nelipepimut-S (USAN)
D12978  Trastuzumab pamirtecan (USAN)
D12988  Disitamab (USAN/INN)
DG03203  VEGFR inhibitor
D03218  Axitinib (JAN/USAN)  <JP/US>
DG01360  Cediranib
D08881  Cediranib (USAN/INN)
D08883  Cediranib maleate (JAN/USAN)
DG01375  Tivozanib
D09683  Tivozanib (USAN/INN)
D10190  Tivozanib hydrochloride (USAN)  <US>
DG03208  FGFR inhibitor
D10927  Erdafitinib (JAN/USAN/INN)  <JP/US>
D11417  Pemigatinib (JAN/USAN/INN)  <JP/US>
DG03062  Infigratinib
D11589  Infigratinib (USAN/INN)
D11611  Infigratinib phosphate (USAN)
D11725  Futibatinib (JAN/USAN/INN)  <JP/US>
D13029  Bemarituzumab (USAN/INN); Bemarituzumab (genetical recombination) (JAN)
DG03245  Lirafugratinib
D12455  Lirafugratinib (USAN)
D12456  Lirafugratinib hydrochloride (USAN)
DG03148  Mobocertinib
D12001  Mobocertinib (USAN/INN)
D11969  Mobocertinib succinate (JAN)
DG03322  Firmonertinib
D12956  Firmonertinib (USAN/INN)
D12957  Firmonertinib mesylate (USAN)
D12879  Zongertinib (JAN/USAN/INN)  <JP/US>
DG03348  Sevabertinib
D13098  Sevabertinib (USAN)
D13116  Sevabertinib hydrate (JAN)  <US>
D11977  Fruquintinib (JAN/USAN)  <JP/US>
DG02966  Rivoceranib
D11288  Rivoceranib (USAN/INN)
D11289  Rivoceranib mesylate (USAN)
DG03087  Tepotinib
D11717  Tepotinib (USAN/INN)
D11073  Tepotinib hydrochloride (USAN); Tepotinib hydrochloride hydrate (JAN)  <JP/US>
D11139  Savolitinib (JAN/USAN/INN)
DG00712  Sunitinib
D08552  Sunitinib (INN)
D06402  Sunitinib malate (JAN/USAN)  <JP/US>
D05380  Pazopanib hydrochloride (JAN/USAN)  <JP/US>
D06407  Vandetanib (JAN/USAN/INN)  <JP/US>
DG00720  Regorafenib
D10138  Regorafenib (USAN/INN)
D10137  Regorafenib hydrate (JAN)  <JP/US>
D10229  Masitinib (INN)
DG01670  Cabozantinib
D10062  Cabozantinib (USAN)
D10095  Cabozantinib s-malate (USAN); Cabozantinib malate (JAN)  <JP/US>
D13256  Cabozantinib laurylsulfate (USAN)
DG01362  Lenvatinib
D09919  Lenvatinib (USAN/INN)
D09920  Lenvatinib mesylate (USAN); Lenvatinib mesilate (JAN)  <JP/US>
D05029  Midostaurin (JAN/USAN/INN)  <US>
DG01364  Quizartinib
D09955  Quizartinib (USAN/INN)
D09956  Quizartinib dihydrochloride (USAN); Quizartinib hydrochloride (JAN)  <JP/US>
DG01948  Gilteritinib
D10709  Gilteritinib (USAN/INN)
D10800  Gilteritinib fumarate (JAN/USAN)  <JP/US>
DG02081  Capmatinib
D10696  Capmatinib (USAN/INN)
D10891  Capmatinib hydrochloride (USAN); Capmatinib hydrochloride hydrate (JAN)  <JP/US>
D11279  Avapritinib (USAN/INN)  <US>
D11353  Ripretinib (JAN/USAN)  <US>
DG03045  Sitravatinib
D11140  Sitravatinib (USAN/INN)
D11541  Sitravatinib malate (USAN)
D11454  Repotrectinib (JAN/USAN)  <JP/US>
DG03234  Tasurgratinib
D12404  Tasurgratinib (INN)
D12405  Tasurgratinib succinate (JAN)  <JP>
D12705  Gumarontinib hydrate (JAN)  <JP>
DG01262  Motesanib
D06678  Motesanib (USAN)
D08947  Motesanib diphosphate (USAN); Motesanib phosphate (JAN)
DG01357  Varlitinib
D09689  Varlitinib (USAN/INN)
D09690  Varlitinib tosylate (USAN)
DG01361  Crenolanib
D10102  Crenolanib (USAN)
D10103  Crenolanib besylate (USAN)
DG01363  Toceranib
D08503  Toceranib (USAN)
D08544  Toceranib phosphate (USAN)
DG01367  Golvatinib
D10224  Golvatinib (USAN)
D10465  Golvatinib tartrate (USAN)
DG01373  Brivanib
D09589  Brivanib (USAN)
D08878  Brivanib alaninate (JAN/USAN/INN)
DG03015  Nazartinib
D11430  Nazartinib (USAN/INN)
D11434  Nazartinib mesylate (USAN)
DG03093  Dubermatinib
D11732  Dubermatinib (USAN/INN)
D11733  Dubermatinib tartrate (USAN)
DG03101  Tesevatinib
D11772  Tesevatinib (USAN/INN)
D11773  Tesevatinib tosylate (USAN)
DG03112  Naquotinib
D10958  Naquotinib (USAN/INN)
D10886  Naquotinib mesylate (USAN); Naquotinib mesilate (JAN)
DG03273  Zanzalintinib
D12650  Zanzalintinib (USAN/INN)
D12651  Zanzalintinib fumarate (USAN)
D03350  Canertinib dihydrochloride (USAN)
D04025  Mubritinib (USAN/INN)
D04696  Lestaurtinib (USAN/INN)
D05399  Pelitinib (USAN/INN)
D05819  Semaxanib (USAN/INN)
D06005  Tandutinib (USAN/INN)
D06285  Vatalanib (USAN/INN)
D08907  Dovitinib lactate (USAN); Dovitinib lactate hydrate (JAN)
D09618  Foretinib (USAN/INN)
D09635  Linifanib (USAN/INN)
D09945  Pegdinetanib (USAN/INN)
D10173  Tivantinib (JAN/USAN/INN)
D10862  Altiratinib (USAN)
D11136  Glesatinib (USAN/INN)
D11368  Mavelertinib (USAN/INN)
D11438  Bemcentinib (USAN/INN)
D11461  Derazantinib hydrochloride (USAN)
D11737  Fisogatinib (USAN/INN)
D12002  Seralutinib (USAN/INN)
D12053  Vebreltinib (USAN)
D12271  Batiraxcept (USAN)
D12540  Briquilimab (USAN/INN)
D12557  Elzovantinib (USAN/INN)
D12600  Bezuclastinib (USAN/INN)
D13058  Migaldendranib (USAN/INN)
D13203  Vepugratinib (USAN)
D13300  Silevertinib (USAN/INN)
ALK inhibitor
D09731  Crizotinib (JAN/USAN/INN)  <JP/US>
D10551  Ceritinib (JAN/USAN/INN)  <JP/US>
DG01625  Alectinib
D10542  Alectinib (USAN/INN)
D10450  Alectinib hydrochloride (JAN)  <JP/US>
D10866  Brigatinib (JAN/USAN)  <JP/US>
D11012  Lorlatinib (JAN/USAN/INN)  <JP/US>
DG02996  Ensartinib
D11346  Ensartinib (USAN)
D11356  Ensartinib hydrochloride (USAN)  <US>
D13079  Neladalkib (USAN/INN)
BTK inhibitor
D10223  Ibrutinib (JAN/USAN)  <JP/US>
DG03089  Acalabrutinib
D10893  Acalabrutinib (JAN/USAN/INN)  <JP/US>
D11720  Acalabrutinib maleate (USAN)
D12704  Acalabrutinib maleate hydrate (JAN)  <JP/US>
D11422  Zanubrutinib (JAN/USAN/INN)  <JP/US>
D12160  Orelabrutinib (USAN/INN)
D12050  Pirtobrutinib (JAN/USAN)  <JP/US>
DG03266  Tirabrutinib
D12594  Tirabrutinib (USAN/INN)
D11070  Tirabrutinib hydrochloride (JAN/USAN)  <JP>
D12285  Remibrutinib (JAN/USAN/INN)  <US>
D12213  Tolebrutinib (JAN/USAN/INN)
D11873  Rilzabrutinib (JAN/USAN/INN)  <US>
DG01863  Spebrutinib
D10730  Spebrutinib (USAN/INN)
D10731  Spebrutinib besylate (USAN)
DG03023  Vecabrutinib
D11428  Vecabrutinib (USAN/INN)
D11502  Vecabrutinib succinate (USAN)
DG03356  Docirbrutinib
D13142  Docirbrutinib (USAN/INN)
D13143  Docirbrutinib mesylate (USAN)
D11457  Fenebrutinib (USAN/INN)
D11478  Branebrutinib (USAN)
D12158  Elsubrutinib (USAN/INN)
D12383  Edralbrutinib (USAN/INN)
D12467  Evobrutinib (USAN/INN)
D12489  Atuzabrutinib (USAN/INN)
D12504  Nemtabrutinib (USAN/INN)
D13261  Corubrutinib (USAN)
D13277  Flixebrutinib (USAN)
D11768  Pacritinib (USAN/INN)  <US>
Sorafenib
D08524  Sorafenib (USAN/INN)
D06272  Sorafenib tosylate (USAN); Sorafenib tosilate (JAN)  <JP/US>
Nintedanib
D10481  Nintedanib (USAN/INN)
D10396  Nintedanib esylate (USAN); Nintedanib ethanesulfonate (JAN)  <JP/US>
Larotrectinib
D11137  Larotrectinib (USAN/INN)
D11138  Larotrectinib sulfate (JAN/USAN)  <JP/US>
D10926  Entrectinib (JAN/USAN/INN)  <JP/US>
D11713  Selpercatinib (JAN/USAN/INN)  <JP/US>
Pralsetinib
D11712  Pralsetinib (USAN/INN)  <US>
D12354  Pralsetinib hydrate (JAN)
Fostamatinib
D09347  Fostamatinib (USAN)
D09348  Fostamatinib disodium (USAN); Fostamatinib sodium hydrate (JAN)  <JP/US>
Taletrectinib
D12363  Taletrectinib (USAN/INN)
D12364  Taletrectinib adipate (JAN/USAN)  <JP/US>
Tozasertib
D08279  Tozasertib (USAN)
D08344  Tozasertib lactate (USAN)
Rebastinib
D10334  Rebastinib (USAN)
D10399  Rebastinib Tosylate (USAN)
Saracatinib
D09664  Saracatinib (USAN/INN)
D09665  Saracatinib difumarate (USAN)
Defactinib
D10618  Defactinib (USAN/INN)
D10619  Defactinib hydrochloride (USAN)
Amuvatinib
D09864  Amuvatinib (USAN/INN)
D09865  Amuvatinib hydrochloride (USAN)
Gusacitinib
D11676  Gusacitinib (USAN/INN)
D11677  Gusacitinib hydrochloride (USAN)
Zeteletinib
D12330  Zeteletinib (USAN)
D12331  Zeteletinib adipate (USAN)
Catequentinib
D12526  Catequentinib (USAN/INN)
D12537  Catequentinib hydrochloride (USAN)
Risvodetinib
D12828  Risvodetinib (USAN/INN)
D12829  Risvodetinib succinate (USAN)
Sovleplenib
D12953  Sovleplenib (USAN/INN)
D12954  Sovleplenib acetate (USAN)
Narmafotinib
D13306  Narmafotinib (USAN/INN)
D13307  Narmafotinib tartrate (USAN)
D10202  Bafetinib (USAN)
D11209  Entospletinib (USAN/INN)
D12476  Tuspetinib (USAN/INN)
D12559  Enbezotinib (USAN/INN)
D12831  Naporafenib (USAN/INN)
D12899  Zidesamtinib (USAN/INN)
D13253  Birelentinib (USAN/INN)
